Reaction class: C1x-C8x:*-*:C2y+N1x-C8y+N5x; N1x-N5x:*-*:C1x+C8y-C8x+C8y
KEGG reaction class RC00158 (atom-type changes at the reaction centre, the different atoms and the matched atoms)

## Substrate-product pairs
  Dihydrofolate / Folate
  7,8-Dihydrobiopterin / Biopterin
  7,8-Dihydroneopterin / Neopterin

## Reactions
  Dihydrofolate + NAD+ <=> Folate + NADH + H+ (R02235)
  Dihydrofolate + NADP+ <=> Folate + NADPH + H+ (R02236)
  7,8-Dihydroneopterin + Acceptor <=> Neopterin + Reduced acceptor (R04622)
  7,8-Dihydrobiopterin + NADP+ <=> Biopterin + NADPH + H+ (R12644)

## Pathways
  One carbon pool by folate (rn00670)
  Folate biosynthesis (rn00790)
  Metabolic pathways (rn01100)
  Biosynthesis of cofactors (rn01240)

## Orthologs
  dihydrofolate reductase [EC:1.5.1.3] (K00287)
  pteridine reductase [EC:1.5.1.33] (K03793)
  dihydrofolate reductase / thymidylate synthase [EC:1.5.1.3 2.1.1.45] (K13998)
  dihydrofolate reductase (trimethoprim resistance protein) [EC:1.5.1.3] (K18589)
  dihydrofolate reductase (trimethoprim resistance protein) [EC:1.5.1.3] (K18590)
  dihydrofolate reductase (trimethoprim resistance protein) [EC:1.5.1.3] (K18591)
  dihydrofolate reductase (trimethoprim resistance protein) [EC:1.5.1.3] (K19643)
  dihydrofolate reductase (trimethoprim resistance protein) [EC:1.5.1.3] (K19644)
